Kinetic measurements of one enzymatic reaction
Arabidopsis thaliana: CDP-diacylglycerol---inositol 3-phosphatidyltransferase (EC 2.7.8.11), PIS1 (Q8LBA6). Source: Synthetic capacity of Arabidopsis phosphatidylinositol synthase 1 expressed in Escherichia coli (PMID 14563413).
  forward direction; cofactor Mn2+; rate law Michaelis-Menten; recombinant; pH 8, 30 °C; concentration(unknown compound) 0.05 mg/ml, concentration(Mn2+) 0.0075 M, Km(myo-Inositol) 0.0004 M, concentration(CDP-1,2-diacylglycerol) 0.0003 M
  forward direction; cofactor Mn2+; rate law Michaelis-Menten; recombinant; pH 8, 30 °C; concentration(CDP-1,2-diacylglycerol) 1e-05 to 0.00015 M, concentration(Mn2+) 0.0075 M, Km(CDP-1,2-diacylglycerol) 1e-05 M, concentration(myo-Inositol) 0.0015 M, concentration(unknown compound) 0.05 mg/ml
  forward direction; cofactor Mn2+; rate law Michaelis-Menten; recombinant; pH 8, 30 °C; concentration(Mn2+) 0.0075 M, concentration(unknown compound) 0.05 mg/ml, concentration(CDP-1,2-diacylglycerol) 1e-05 to 0.00015 M, Km(CDP-1,2-diacylglycerol) 9e-06 M, concentration(myo-Inositol) 0.0015 M
Canis familiaris: CDP-diacylglycerol---inositol 3-phosphatidyltransferase (EC 2.7.8.11). Source: Phosphatidylinositol synthase from canine pancreas: solubilization by n-octyl glucopyranoside and stabilization by manganese (PMID 6093865).
  forward direction; tissue pancreas; cofactor Mn2+; rate law Michaelis-Menten; 37 °C; concentration(unknown compound) 0.06 mg/ml, concentration(CDP-1,2-diacylglycerol) 0.0001 M, concentration(Mn2+) 0.001 M, Km(myo-Inositol) 0.00076 M, concentration(myo-Inositol) 0 to 0.005 M
  forward direction; tissue pancreas; cofactor Mn2+; 37 °C; concentration(myo-Inositol) 0.005 M, concentration(CDP-1,2-diacylglycerol) 0 to 0.00012 M, concentration(Mn2+) 0.001 M, Km(CDP-1,2-diacylglycerol) 1.8e-05 M, concentration(unknown compound) 0.06 mg/ml
  forward direction; tissue pancreas; cofactor Mn2+; 37 °C; concentration(myo-Inositol) 0.005 M, concentration(unknown compound) 0.06 mg/ml, concentration(CDP-1,2-diacylglycerol) 0.0001 M, Activation constant(Mn2+) 4.2e-05 M, concentration(Mn2+) 0 to 0.001 M
  forward direction; tissue pancreas; cofactor Mg2+; 37 °C; concentration(unknown compound) 0.06 mg/ml, Activation constant(Mg2+) 0.0025 M, concentration(myo-Inositol) 0.005 M, concentration(CDP-1,2-diacylglycerol) 0.0001 M
Rattus norvegicus: CDP-diacylglycerol---inositol 3-phosphatidyltransferase (EC 2.7.8.11), Cdipt (P70500). Source: CDP-diglyceride:inositol transferase from rat liver. Purification and properties (PMID 18462).
  forward direction; tissue liver; cofactor Mg2+; rate law Michaelis-Menten; 37 °C; concentration(CDP-1,2-diacylglycerol) 1.4e-05 to 0.001 M, concentration(Mg2+) 0.02 M, concentration(myo-Inositol) 0.000794 M, Km(CDP-1,2-diacylglycerol) 0.00017 M
  forward direction; tissue liver; cofactor Mg2+; rate law Michaelis-Menten; 37 °C; Km(myo-Inositol) 0.0025 M, concentration(myo-Inositol) 0.0001 to 0.01 M, concentration(CDP-1,2-diacylglycerol) 5e-05 M, concentration(Mg2+) 0.02 M
  forward direction; tissue liver; cofactor Mn2+; 37 °C; Activation constant(Mn2+) 0.0005 M, concentration(CDP-1,2-diacylglycerol) 5e-05 M, concentration(myo-Inositol) 0.000794 M, concentration(Mn2+) 0 to 0.02 M
Rattus norvegicus: CDP-diacylglycerol---inositol 3-phosphatidyltransferase (EC 2.7.8.11), Cdipt (P70500). Source: Characterization of a salt-extractable phosphatidylinositol synthase from rat pituitary-tumour membranes (PMID 2539091).
  forward direction; tissue GH3 cell; 37 °C; concentration(myo-Inositol) 1e-05 to 0.001 M, Km(myo-Inositol) 6e-05 M, concentration(CDP-1,2-diacylglycerol) 0.0001 M, concentration(unknown compound) 0.5 mg/ml
  forward direction; tissue GH3 cell; 37 °C; concentration(unknown compound) 0.5 mg/ml, concentration(CDP-1,2-diacylglycerol) 2.5e-05 to 0.001 M, concentration(myo-Inositol) 0.0001 M, Km(CDP-1,2-diacylglycerol) 0.00021 M
  forward direction; tissue GH3 cell; inhibited by Ca2+
Rattus norvegicus: CDP-diacylglycerol---inositol 3-phosphatidyltransferase (EC 2.7.8.11), Cdipt (P70500). Source: Purification of phosphatidylinositol synthetase from rat brain by CDP-diacylglycerol affinity chromatography and properties of the purified enzyme (PMID 2981098).
  forward direction; tissue brain; cofactor Mg2+; rate law Michaelis-Menten; 37 °C; concentration(myo-Inositol) 0.006 M, Km(CDP-1,2-diacylglycerol) 0.0011 M, concentration(Mg2+) 0.048 M, concentration(CDP-1,2-diacylglycerol) 0.0005 to 0.001 M, concentration(unknown compound) 1.5 to 2.5 mg/ml
  forward direction; tissue brain; cofactor Mg2+; rate law Michaelis-Menten; 37 °C; concentration(myo-Inositol) 0 to 0.006 M, concentration(Mg2+) 0.048 M, concentration(unknown compound) 1.5 to 2.5 mg/ml, concentration(CDP-1,2-diacylglycerol) 0.0005 to 0.001 M, Km(myo-Inositol) 0.0018 M
  forward direction; tissue brain; cofactor Mg2+; rate law Michaelis-Menten; 37 °C; Km(myo-Inositol) 0.0046 M, concentration(unknown compound) 0.0265 mg/ml, concentration(CDP-1,2-diacylglycerol) 0.001 M, concentration(Mg2+) 0.01 M, concentration(myo-Inositol) 0.001 to 0.007 M
Rattus norvegicus: CDP-diacylglycerol---inositol 3-phosphatidyltransferase (EC 2.7.8.11), Cdipt (P70500). Source: Identification of rat liver phosphatidylinositol synthase as a 21 kDa protein (PMID 7998949).
  forward direction; tissue liver; cofactor Mn2+; rate law Michaelis-Menten; 37 °C; Km(myo-Inositol) 0.0013 M, concentration(Mn2+) 0.001 M, concentration(CDP-1,2-diacylglycerol) 0.0001 M, concentration(myo-Inositol) 0.0001 to 0.01 M
  forward direction; tissue liver; cofactor Mn2+; rate law Michaelis-Menten; 37 °C; concentration(Mn2+) 0.001 M, concentration(CDP-1,2-diacylglycerol) 1e-08 to 0.0001 M, Km(CDP-1,2-diacylglycerol) 9.5e-06 M, concentration(myo-Inositol) 0.001 M
Saccharomyces cerevisiae: CDP-diacylglycerol---inositol 3-phosphatidyltransferase (EC 2.7.8.11), PIS1 (P06197). Source: Characterization of reactions catalysed by yeast phosphatidylinositol synthase (PMID 8385029).
  forward direction; rate law Michaelis-Menten; recombinant; 30 °C; concentration(unknown compound) 1.8 to 2.4 mg/ml, concentration(CDP-1,2-diacylglycerol) 0.0001 M, Km(myo-Inositol) 9e-05 M, concentration(myo-Inositol) 0 to 0.0001 M
  reverse direction; rate law Michaelis-Menten; recombinant; 30 °C; Km(1-Phosphatidyl-D-myo-inositol) 2.2e-05 M, concentration(CMP) 0.003 M, concentration(unknown compound) 1.86 mg/ml

Reaction: CDP-1,2-diacylglycerol + myo-Inositol <-> CMP + 1-Phosphatidyl-D-myo-inositol (SABIO-RK)